One subsystem of Taffi2014 - Extension of metabolic reconstruction of Pseudomonas putida KT2440 with aerobic pathway of PCBs degradation (BioModels MODEL1407250000), a genome-scale metabolic model of Pseudomonas putida: 7 reactions and 8 genes.

1. 4-Hydroxyphenylpyruvate:oxygen oxidoreductase, EC 1.13.11.27
   3-(4-Hydroxyphenyl)pyruvate + O2 → CO2 + Homogentisate  (cytoplasm)
   Genes: PP_3433
   Evidence: PMID 15262943

2. Homogentisate:oxygen 1,2-oxidoreductase (decyclizing), EC 1.13.11.5
   Homogentisate + O2 → 4-Maleylacetoacetate + H+  (cytoplasm)
   Genes: PP_4621
   Evidence: PMID 15262943

3. maleylacetoacetate isomerase, EC 5.2.1.2
   4-Maleylacetoacetate → 4-Fumarylacetoacetate  (cytoplasm)
   Genes: PP_4619
   Evidence: PMID 15262943

4. fumarylacetoacetase, EC 3.7.1.2
   4-Fumarylacetoacetate + H2O → Acetoacetate + Fumarate + H+  (cytoplasm)
   Genes: PP_4620
   Evidence: PMID 15262943

5. 6,7-dihydropteridine reductase, EC 1.5.1.34
   6,7-Dihydrobiopterin + H+ + NADH → NAD+ + Tetrahydrobiopterin  (cytoplasm)
   Genes: PP_2432
   Evidence: PMID 15262943

6. L-Phenylalanine,tetrahydrobiopterin:oxygen oxidoreductase (4-hydroxylating), EC 1.14.16.1
   O2 + L-Phenylalanine + Tetrahydrobiopterin → 6,7-Dihydrobiopterin + H2O + L-Tyrosine  (cytoplasm)
   Genes: PP_4490
   Evidence: PMID 15262943

7. tyrosine transaminase, EC 2.6.1.5
   2-Oxoglutarate + L-Tyrosine ⇌ 3-(4-Hydroxyphenyl)pyruvate + L-Glutamate  (cytoplasm)
   Genes: (PP_1972) or (PP_3590)
   Evidence: PMID 15262943

Genes: PP_3433, PP_2432, PP_4620, PP_4621, PP_4619, PP_4490, PP_1972, PP_3590

Subsystem: Homogentisate Pathway